Possible scenarios for the “Omega pathway” in Phaeodactylum tricornutum
The life cycle of fatty acids in oleaginous stramenopiles: from synthesis to maturation and beyond. Yannick Sérès, et al. BMC Plant Biol. 2026;26(NA). PMC13235166, F7

Possible scenarios for the “Omega pathway” in Phaeodactylum tricornutum. The “Omega pathway” refers to the process by which 20:5 acyl groups are transferred from their site of synthesis to plastid glycerolipids. The precise route(s) and molecular determinants of this fatty acid trafficking remain unknown. Created with biorender (https://www.biorender.com)
